# UDP-alpha-D-xylose:delphinidin-3-O-beta-D-glucoside 2'''-O-xylosyltransferase
KEGG reaction R10292

Equation
Delphinidin 3-O-glucoside + UDP-D-xylose <=> Delphinidin 3-O-beta-D-sambubioside + UDP

Compounds
UDP (C00015, C9H14N2O12P2)
UDP-D-xylose (C00190, C14H22N2O16P2)
Delphinidin 3-O-glucoside (C12138, C21H21O12)
Delphinidin 3-O-beta-D-sambubioside (C20491, C26H29O16)

Substrate-product pairs
UDP / UDP-D-xylose (RC00005)
Delphinidin 3-O-glucoside / Delphinidin 3-O-beta-D-sambubioside (RC00049)

Pathways
Anthocyanin biosynthesis (map00942)

Enzymes
anthocyanidin 3-O-glucoside 2'''-O-xylosyltransferase (EC 2.4.2.51)

Orthologs
anthocyanidin 3-O-glucoside 2'''-O-xylosyltransferase (UGT79B1, K17193): Arabidopsis UF3GT
